Pathway figure: T-cell intrinsic Toll-like receptor signaling: implications for cancer immunotherapy and CAR T-cells
Paper: T-cell intrinsic Toll-like receptor signaling: implications for cancer immunotherapy and CAR T-cells. Yasmin Nouri, et al. J Immunother Cancer. 2021;9(11):e003065. PMC8606765, F2
Text mining of the figure suggests these Homo sapiens genes: TIRAP, TLR10, MYD88, TLR1, TLR2, TLR6, TLR9, TLR7, TLR5, IRAK4, IRAK1, TRAF6, TLR4, TRAF3, IRF3, TLR3

Caption: Classical TLR signaling pathways in human innate immune cells. TLR molecules can signal through MyD88-dependent and independent pathways. In the MyD88-dependent pathway, activation of proinflammatory transcription factors AP1 and NF-kB is induced via IRAK1/4, TRAF6 and TAK1. In the MyD88-independent pathway, the adaptor molecule TRIF initiates signaling via TRAF3 and IRF, also resulting in the induction of proinflammatory gene transcription. AP1, activator protein 1; IRAK, IL-1R-associated kinase; IRF, interferon-regulatory factor; LPS, lipopolysaccharide; MyD88, myeloid Differentiation Primary Response 88; NF-kB, nuclear factor kappa B; TAK1, transforming growth factor-β-activated kinase-1; TIRAP, toll-IL 1 receptor domain containing adaptor protein; TLR, toll-like receptor; TRAF, tumor necrosis factor receptor-activated factor; TRAM, TRIF-related adaptor molecule; TRIF, toll/IL-1R domain-containing adaptor-inducing IFN-β.
